MNXR180883: Chitobiosyldiphosphodolichol beta-mannosyltransferase

Reaction: GDP + PP-Dol(-a1)GlcNAc(4-b1)GlcNAc(4-b1)Man = GDP-alpha-D-mannose + PP-Dol(-a1)GlcNAc(4-b1)GlcNAc
Not balanced or not checked.

The same reaction in each source database:
- BiGG BDMT (Chitobiosyldiphosphodolichol beta-mannosyltransferase): GDP C10H12N5O11P2 + H+ + PP-Dol(-a1)GlcNAc(4-b1)GlcNAc(4-b1)Man = GDP-D-mannose + PP-Dol(-a1)GlcNAc(4-b1)GlcNAc
- ModelSEED rxn35285 (chitobiosyldiphosphodolichol beta-mannosyltransferase; R_BDMT): GDP-mannose + PP-Dol(-a1)GlcNAc(4-b1)GlcNAc = GDP + H+ + PP-Dol(-a1)GlcNAc(4-b1)GlcNAc(4-b1)Man
